TNFRSF11A (Homo sapiens): relations recorded in Comparative Toxicogenomics Database
Pathway Commons computed the links between genes from records about chemicals. Many just mean that two genes share a chemical or a treatment in the cited papers.

TNFRSF11A has its expression controlled by CSF1; NOG [PMID 27188386]; TNFSF11.
TNFRSF11A has its state changed by CXCL8 [PMID 25435355, 28238931]; HSPA1A [PMID 25435355, 31730894].
TNFRSF11A is affected by 17beta-estradiol [PMID 20106945, 20660070]; 2,2',5,5'-tetrachlorobiphenyl [PMID 36804509]; 2,3,7,8-tetrachlorodibenzodioxine [PMID 20106945, 21632981]; 4,4'-sulfonyldiphenol [PMID 31601247]; Arsenic [PMID 24675094]; Arsenic Trioxide [PMID 17530438, 19730151, 19769630, 22521957]; CGP 52608 [PMID 28238834]; Copper [PMID 30911355]; O-methyleugenol [PMID 32234424]; Resveratrol [PMID 16267019]; S-(1,2-dichlorovinyl)-L-cysteine [PMID 35811015]; aflatoxin B1 [PMID 27153756]; all-trans-retinoic acid [PMID 21934132]; aristolochic acid A [PMID 33212167]; benzo[a]pyrene [PMID 20106945, 21632981, 22316170, 25435355, 26238291, 27901495 and 1 more]; cadmium atom [PMID 35301059]; chelator [PMID 30911355]; cisplatin [PMID 21278888, 27392435]; cyclosporin A [PMID 25562108]; dorsomorphin [PMID 27188386]; estrogen [PMID 16005483]; lipopolysaccharide [PMID 35811015]; o-anisidine [PMID 28089782]; paracetamol [PMID 26690555, 29067470]; progesterone [PMID 20660070].
TNFRSF11A is affected by quercetin [PMID 21632981]; raloxifene hydrochloride [PMID 16005483]; silicon dioxide [PMID 34766707]; silver molecular entity [PMID 29703973]; titanium atom [PMID 18449944]; trichostatin A [PMID 24935251, 28542535]; valproic acid [PMID 19101580, 23179753, 24383497, 26272509, 27188386, 28001369].
TNFRSF11A is in a complex with RORA.